Reaction: Phosphatidylethanolamine(18:1(9Z)/18:1(9Z)) + 1,2-Diacyl-sn-glycerol (1-(9Z)-octadecenoyl,2-(9Z)-hexadecenoyl, 18:1(9Z)/16:1(9Z)) = Triacylglycerol (18:1(9Z)/16:1(9Z)/18:1(9Z)) + 1-Oleoylglycerophosphoethanolamine (Delta 9)
Not balanced or not checked.
Compounds:
- Phosphatidylethanolamine(18:1(9Z)/18:1(9Z)) (MNXM1093885; biggM:pe181_9)
- 1,2-Diacyl-sn-glycerol (1-(9Z)-octadecenoyl,2-(9Z)-hexadecenoyl, 18:1(9Z)/16:1(9Z)) (MNXM147343; biggM:12dgr1819Z1619Z)
- Triacylglycerol (18:1(9Z)/16:1(9Z)/18:1(9Z)) (MNXM1094217; biggM:tag1819Z1619Z1819Z)
- 1-Oleoylglycerophosphoethanolamine (Delta 9) (MNXM9584; biggM:peole_hs), C23H46NO7P, charge 0, SMILES CCCCCCCC/C=C/CCCCCCCC(=O)OCC(O)COP(=O)(O)OCCN

The same reaction in each source database:
- BiGG: 1-Acyl-sn-glycero-3-phosphoethanolamine (n-C18:1) + Triacylglycerol (18:1(9Z)/16:1(9Z)/18:1(9Z)) = 1,2-Diacyl-sn-glycerol (1-(9Z)-octadecenoyl,2-(9Z)-hexadecenoyl, 18:1(9Z)/16:1(9Z)) + Phosphatidylethanolamine(18:1(9Z)/18:1(9Z))

Names: Phospholipid: diacylglycerol acyltransferase (18:1(9Z)/16:1(9Z)/18:1(9Z))

Source identifiers: BiGG PLDAGAT_OLE_HDE_OLE_PE_13_c
MetaNetX MNXR161831
